Organism: Homo sapiens
EC: 3.6.4.13
Specific function: ATP-dependent RNA helicase. Required for mRNA export and translation regulation during spermatid development (By similarity).

Associated metabolites
Adenosine triphosphate; Water; ADP; Phosphate

Gene Ontology
Biological process: spermatid development; mRNA export from nucleus; multicellular organismal development; regulation of translation
Cellular component: chromatoid body; nucleus
Molecular function: ATP-dependent RNA helicase activity; RNA binding; ATP binding

Protein: ATP-dependent RNA helicase DDX25 (gene DDX25, UniProt Q9UHL0, HMDBP11668, locus 11q24); also called DEAD box protein 25, Gonadotropin-regulated testicular RNA helicase